avenacin A-2 biosynthesis

Organisms with evidence: Avena strigosa
Source: MetaCyc

Identifier: PWY-7474
Pathway class: Triterpenoid Biosynthesis
Part of: superpathway of avenacin A biosynthesis
Linked pathways: des-acyl avenacin A -> avenacin A-1 biosynthesis; benzoyl-β-D-glucopyranose -> benzoyl-beta-D-glucopyranose biosynthesis
Expected taxonomic range: Avena
Expected taxonomic range: Avena

Steps:
1. des-acyl avenacin A + benzoyl-β-D-glucopyranose => avenacin A-2 + D-glucopyranose (EC 2.3.1.-; RXN-15389)
   enzyme: SCPL benzoyl-β-D-glucose desacyl avenacin A acyltransferase, gene not recorded (protein large subunit SCPL1 + small subunit SCPL1)
   enzyme: des-acyl avenacin A  acyltransferase [Avena strigosa], encoded by SAD7

Genes (1): SAD7
